Reaction: CO2 (MNXM13) + D-ribulose 5-phosphate (MNXM145) + Reduced 3-acetylpyridine adenine dinucleotide phosphate (MNXM168984) = 3-Acetylpyridine adenine dinucleotide phosphate (MNXM166121) + 6-phospho-D-gluconate (MNXM734080)
Not balanced or not checked.

The same reaction in each source database:
- SABIO-RK: 6-Phospho-D-gluconate + 3-Acetylpyridine adenine dinucleotide phosphate = H+ + CO2 + D-Ribulose 5-phosphate + Reduced 3-acetylpyridine adenine dinucleotide phosphate

Names: phosphogluconate dehydrogenase (NADP(+)-dependent, decarboxylating)
EC numbers: 1.1.1.44 (phosphogluconate dehydrogenase (NADP(+)-dependent, decarboxylating))
Source identifiers: SABIO-RK 13342
MetaNetX MNXR131962
